# chanoclavine-I dehydrogenase
EC 1.1.1.332
Class: Oxidoreductases > Acting on the CH-OH group of donors > With NAD+ or NADP+ as acceptor
Systematic name: chanoclavine-I:NAD+ oxidoreductase
Also called: easD (gene name); fgaDH (gene name)

Reaction
* chanoclavine-I + NAD+ = chanoclavine-I aldehyde + NADH + H+

Reactions in KEGG
* Chanoclavine-I + NAD+ <=> Chanoclavine-I aldehyde + NADH + H+ (R10128)

Substrates
* chanoclavine-I; NAD+

Products
* chanoclavine-I aldehyde; NADH; H+

Pathways
* Indole alkaloid biosynthesis (map00901)
* Metabolic pathways (map01100)
* Biosynthesis of secondary metabolites (map01110)

Comment
* The enzyme catalyses a step in the pathway of ergot alkaloid biosynthesis in certain fungi.

Orthologs
* chanoclavine-I dehydrogenase (ChaDH, K17746)

History
* EC 1.1.1.332 created 2012

References
* Wallwey C et al. Ergot alkaloid biosynthesis in Aspergillus fumigatus: conversion of chanoclavine-I to chanoclavine-I aldehyde catalyzed by a short-chain alcohol dehydrogenase FgaDH. Arch Microbiol 192:127-34 (2010) PMID:20039019
* Wallwey C et al. Genome mining reveals the presence of a conserved gene cluster for the biosynthesis of ergot alkaloid precursors in the fungal family Arthrodermataceae. Microbiology 158:1634-44 (2012) PMID:22403186
